A KEGG ortholog group

Functional classification
KEGG Orthology (KO) > Not Included in Pathway or Brite > Unclassified: metabolism > Enzymes with EC numbers
Enzymes > 1. Oxidoreductases > 1.14  Acting on paired donors, with incorporation or reduction of molecular oxygen > 1.14.11  With 2-oxoglutarate as one donor, and incorporation of one atom of oxygen into each donor > 1.14.11.49  this ortholog

Name of this ortholog: uridine-5'-phosphate dioxygenase
KEGG ortholog K25061
Symbol: lipL
EC: 1.14.11.49

References
Yang Z et al. Characterization of LipL as a non-heme, Fe(II)-dependent alpha-ketoglutarate:UMP  dioxygenase that generates uridine-5'-aldehyde during A-90289 biosynthesis. J Biol Chem 286:7885-92 (2011) doi:10.1074/jbc.M110.203562
